Type: synthetic organic

Targets:
1. A1 receptor [ADORA1] (antagonist, selective; pKi 6.0; human; PMID 16518376)
2. A2A receptor [ADORA2A] (antagonist, selective; pKi 8.4-10.3; human; PMID 11087559, 20801028)
3. A2B receptor [ADORA2B] (antagonist, selective; pKi 5.0; human; PMID 16518376)
4. A3 receptor [ADORA3] (antagonist, selective; pKi 5.0; human; PMID 16518376)

Ligand: SCH442416